szy-12 (WB:WBGene00077740)
GO-CAM causal activity model. Organism: Caenorhabditis elegans.

Annotated activities:
- WBGene00077740 acts causally upstream of or within centrosome duplication [genetic interaction: PMID 17446307]